MNXR196393: UMP:phosphate (5-phospho-alpha-D-ribosyl)transferase

Reaction: UMP + phosphate = uracil + alpha-D-ribose 1,5-bisphosphate
Mass and charge balanced.
EC numbers: 2.4.2.57 (AMP phosphorylase)

The same reaction in each source database:
- KEGG R10838 (UMP:phosphate (5-phospho-alpha-D-ribosyl)transferase): UMP + Orthophosphate <=> Uracil + D-Ribose 1,5-bisphosphate
- MetaCyc RXN-14700: UMP + phosphate => uracil + alpha-D-ribose 1,5-bisphosphate
- Rhea 36991: UMP + phosphate = alpha-D-ribose 1,5-bisphosphate + uracil
